FLG: innate immunity interactions
Curated in InnateDB. Organism: Homo sapiens.

Cleavage reaction involving CAPNS1 and FLG (protein cleavage; CAPNS1 as enzyme, FLG as enzyme target). protease assay, PMID 19286660
Complex of 3 interactors (protein cleavage; CASP14 as enzyme, FLG as enzyme target). protease assay, PMID 17515931; cleavage assay, PMID 21654840; protease assay, PMID 19286660
EZH2 interacts with FLG (physical association). anti bait coimmunoprecipitation, epithelial cell, prostate gland, PMID 24457600; affinity chromatography technology, PMID 24457600
Enzymatic reaction involving PADI1 and FLG (enzymatic reaction; PADI1 as enzyme, FLG as enzyme target). enzymatic study, PMID 21531719
Enzymatic reaction involving PADI2 and FLG (enzymatic reaction; PADI2 as enzyme, FLG as enzyme target). enzymatic study, PMID 21531719